Organism: Homo sapiens
Source: HGNC, mainclass

Members (5):
1. DLL1, DLL3, DLL4, JAG1, JAG2

Category: Canonical Notch ligands